MNXR159736: Mannan synthesis

Reaction: GDP D mannose (MNXM1093018) = GDP (MNXM1103285) + Mannan (MNXM732280)
Not balanced or not checked.
Compounds:
- GDP D mannose (MNXM1093018; biggM:gdpman)
- GDP (MNXM1103285; chebi:58189), C10H12N5O11P2, charge -3, SMILES NC1=NC2=C(N=CN2[C@@H]2O[C@H](COP(=O)([O-])OP(=O)([O-])[O-])[C@@H](O)[C@H]2O)C(=O)N1
- Mannan (MNXM732280; biggM:mannan)

The same reaction in each source database:
- BiGG MannanSys (Mannan synthesis): GDP C10H12N5O11P2 + H+ + Mannan C6H10O5 = GDP D mannose C16H23N5O16P2
